Caption: Functional studies for the localization and functions of SARS-CoV-2 proteins. Schematic representation of an infected cell and the localizations/functions of the different SARS-CoV-2 proteins. The drawings are based on the articles indicated in the figure. Dashed boxes: detailed regions in , B S: spike protein; M: membrane protein; N: nucleocapsid. M protein was encountered localizing with actin filaments (). SARS-CoV-2 infected Caco-2 cells immunostained for F-actin (white) and M protein (red). M protein localizes along and to the tip of filopodia. 1 and 2, dashed box: magnification seen in pictures 1 and 2. Scale bar 10 µm; 5 µm in 1 and 2. SARS-CoV-2 main protease (Mpro) fused to HA tag (Mpro-HA) inhibits the nuclear translocation of the NF-κB subunit p65, blocking NF-κB activation (by abolition of NF-kB mediated gene transcription by IL-1β) (). LLPS of SARS-CoV-2 N protein recruits TGF-beta-activated kinase 1 (TAK1) and IκB kinase (IKK) complex. Schematic representation from Wu et al. of SARS-CoV-2 N protein regulating NF-κB signaling pathway by recruiting TAK1 and IKKβ through liquid–liquid phase separation. Confocal picture: Huh7 cells stably expressing EGFP-N protein, treated with 1 μg/mL poly(I:C) for 6 h, followed by labelling IKKβ and DAPI. Scale bars, 5 μm (). Nucleocapsid protein LLPS concentrates SARS-CoV-2 replication machinery components: RNA-dependent RNA polymerase, non-structural protein nsp12, accessory sub-units nsp7 and nsp8 (required for transcription) concentrate with RNA/N droplets. Confocal picture: SARS-CoV-2 Nucleocapsid protein associates with stress granules, formed through LLPS to maximize replication efficiency. Colocalization of Alexa Fluor 488 labeled N-SARS-CoV-2 (green) with stress granule marker G3BP1 (red) in arsenite-treated digitonin-permeabilized HeLa cells. Scale bar: 10 µm (). N protein compacts viral RNA via protein-RNA LLPS, and interactions between N protein and host RNA-binding proteins are mediated by phase separation (). SARS-CoV-2 N-protein undergoes liquid-liquid phase separation (LLPS) with the viral genome, and a model of viral packaging through LLPS is proposed (). SARS-CoV-2 double-stranded RNA, marker of viral replication, colocalizes with the viral protein nsp3 in the perinuclear region (). ORF9b colocalizes with mitochondrial TOM70 and blocks IFN1 production. Picture: Confocal microscopy of HEK 293T cells transfected by SARS-CoV-2 ORF9b-Flag. Staining with an anti-flag antibody (green) and an anti-TOM70 antibody (red). DAPI (blue): nuclei. Scale bar, 10 µm (). (): Confocal microscopy was used to show relocalization of AGPAT proteins to SARS-CoV-2 induced DMVs, colocalization of nsp3 (HA-nsp3) with PA (Phosphatidic acid) (GFP-PA) and AGPAT (acylglycerolphosphate acyltransferase) (GFP-AGPAT). CLEM was used to show formation of numerous DMVs. (Transient transfection of Huh7 cells with SARS-CoV-2 HA-nsp3-4-V5 expression construct and EGFP-PABD-Raf1-WT construct; or transfection with AGPAT2-GFP expressing plasmid and HA-nsp3-4-V5 expression construct). SARS-CoV-2 ORF8-HA co-localizes with MHC-I (HLA-A2), mediating MHC-I downregulation via degradation. Confocal picture: co-localization of HLA-A2 (red) with LAMP1 (green) lysosomes, with LC3 (green) (marker of autophagosomes) and with SARS-CoV-2 ORF8-HA (green). Scale bars, 5μm. HEK293T cells were transfected with ORF8-HA expressing plasmid (). SARS-CoV-2 N protein forms condensates with viral RNA and membrane associated M protein for packaging of the viral RNA ().
Paper: Imaging Techniques: Essential Tools for the Study of SARS-CoV-2 Infection. Aurélie Deroubaix, et al. Front Cell Infect Microbiol. 2022;12:794264. PMC9355083, F6
Pathway figure: Imaging Techniques: Essential Tools for the Study of SARS-CoV-2 Infection
